Organism: Saccharomyces cerevisiae
Source: UbiBrowser, known E3 ligase substrates

Substrates (94):
- ACK1 (Ack1p): PMID 22199232
- ALG6 (dolichyl-P-Glc:Man(9)GlcNAc(2)-PP-dolichol alpha-1,3-glucosyltransferase): PMID 22199232
- ALR1 (Mg(2+) transporter ALR1): PMID 22199232
- ALY1 (Aly1p): PMID 22199232
- ALY2 (Aly2p): PMID 22199232
- ARN1 (siderophore transporter): PMID 22199232
- ARR3 (Arr3p): PMID 30776335
- ART10 (Art10p): PMID 22199232
- ART5 (Art5p): PMID 22199232
- BSC5 (Bsc5p): PMID 22199232
- BSD2 (Bsd2p): PMID 22199232
- BUL1 (ubiquitin-ubiquitin ligase BUL1): PMID 22199232
- BXI1 (Bxi1p): PMID 22199232
- CDC3 (septin CDC3): PMID 22199232
- CPS1 (Gly-Xaa carboxypeptidase): PMID 22199232
- CSR2 (Csr2p): PMID 22199232
- CTR1 (high-affinity Cu transporter CTR1): PMID 22199232
- CUE5 (ubiquitin-binding protein CUE5): PMID 22199232
- DIA1 (Dia1p): PMID 22199232
- EAF7 (Eaf7p): PMID 22199232
- EAR1 (Ear1p): PMID 22199232
- ECM21 (Ecm21p): PMID 22199232
- EGD2 (Egd2p): PMID 22199232
- ENT2 (epsin): PMID 22199232
- FUR4 (uracil permease): PMID 22199232
- GAL2 (galactose permease GAL2): PMID 22199232
- GAP1 (amino acid permease GAP1): PMID 22199232
- GPA1 (guanine nucleotide-binding protein subunit alpha): PMID 22199232
- HPR1 (Hpr1p): PMID 22199232
- HXT6 (hexose transporter HXT6): PMID 22199232
- HXT7 (hexose transporter HXT7): PMID 22199232
- LSB1 (Lsb1p): PMID 22199232
- MAL11 (alpha-glucoside permease): PMID 22199232
- MAL61: PMID 22199232
- MCA1 (Ca(2+)-dependent cysteine protease MCA1): PMID 30675380
- MGA2 (Mga2p): PMID 22199232
- MUP1 (Mup1p): PMID 22199232
- MVB12 (ubiquitin-binding ESCRT-I subunit protein MVB12): PMID 22199232
- NKP2 (Nkp2p): PMID 22199232
- NOP53 (Nop53p): PMID 22199232
- NPL3 (mRNA-binding protein NPL3): PMID 22199232
- NSL1 (MIND complex subunit NSL1): PMID 22199232
- NTG2 (bifunctional N-glycosylase/AP lyase NTG2): PMID 22199232
- PEP4 (proteinase A): PMID 22199232
- PGI1 (glucose-6-phosphate isomerase): PMID 22199232
- PHO87 (SPX domain-containing inorganic phosphate transporter): PMID 22199232
- PHO91 (Pho91p): PMID 22199232
- PMA1 (H(+)-exporting P2-type ATPase PMA1): PMID 22199232
- PPN1 (endopolyphosphatase): PMID 22199232
- PRC1 (carboxypeptidase C PRC1): PMID 22199232
- PUT4 (proline permease PUT4): PMID 22199232
- RCR1 (Rcr1p): PMID 22199232
- RCR2 (Rcr2p): PMID 22199232
- RFA1 (replication factor A subunit protein RFA1): PMID 22199232
- RIM4 (Rim4p): PMID 22199232
- RNR2 (ribonucleotide-diphosphate reductase subunit RNR2): PMID 22199232
- ROD1 (Rod1p): PMID 22199232
- ROG3 (Rog3p): PMID 22199232
- RPB7 (DNA-directed RNA polymerase II subunit RPB7): PMID 22199232
- RPC25 (DNA-directed RNA polymerase III subunit RPC25): PMID 22199232
- RPN10 (proteasome regulatory particle base subunit RPN10): PMID 22199232
- RPO21 (DNA-directed RNA polymerase II core subunit RPO21): PMID 22199232
- RSA1 (Rsa1p): PMID 22199232
- RVS167 (amphiphysin): PMID 22199232
- SEC61 (translocon subunit SEC61): PMID 22199232
- SGT1 (co-chaperone SGT1): PMID 22199232
- SIP5 (Sip5p): PMID 22199232
- SIT1 (siderophore transporter): PMID 22199232
- SKA1 (Ska1p): PMID 22199232
- SLA1 (cytoskeletal protein-binding protein SLA1): PMID 22199232
- SLA2 (Sla2p): PMID 22199232
- SMF1 (divalent metal ion transporter SMF1): PMID 22199232
- SNA3 (Sna3p): PMID 22199232
- SNA4 (Sna4p): PMID 22199232
- SNC1 (SNAP receptor SNC1): PMID 31067149
- SPT23 (Spt23p): PMID 22199232
- SRP40 (Srp40p): PMID 22199232
- STE2 (alpha-factor pheromone receptor STE2): PMID 22199232
- TAF3 (Taf3p): PMID 22199232
- TAT1 (amino acid transporter TAT1): PMID 22199232
- TAT2 (aromatic amino acid transmembrane transporter TAT2): PMID 22199232
- TRE1 (Tre1p): PMID 22199232
- TRM1 (tRNA (guanine26-N2)-dimethyltransferase): PMID 22199232
- VPS9 (guanine nucleotide exchange factor VPS9): PMID 22199232
- WWM1 (Wwm1p): PMID 22199232
- YDL012C (uncharacterized protein): PMID 22199232
- YHR131C (uncharacterized protein): PMID 22199232
- YIP5 (Yip5p): PMID 22199232
- YLH47 (Ylh47p): PMID 22199232
- YLR326W (uncharacterized protein): PMID 22199232
- YMR181C (uncharacterized protein): PMID 22199232
- YPQ1 (cationic amino acid transporter): PMID 33351098
- YPR084W (uncharacterized protein): PMID 22199232
- ZRT1 (high-affinity Zn(2+) transporter ZRT1): PMID 22199232

E3 family: HECT
E3 ubiquitin ligase: RSP5 (NEDD4 family E3 ubiquitin-protein ligase)
